iAM_Pv461: Reactions with no subsystem (part 1 of 2)
Organism: Plasmodium vivax Sal-1
301 reactions and 164 genes.

- CTP + Dolichol(11subunits) => CDP + Dolichol(11subunits)phosphate + H+ in the cytosol. Dolicholkinase(11subunits), encoded by PVX_081295.
- CDP + Plasmoredoxin,reduced => DCDP + H2O + Plasmoredoxin,oxidized in the cytosol. Ribonucleoside-diphosphate reductase(CDP)(plasmoredoxin), encoded by PVX_084685 and PVX_086155 and PVX_095010 and PVX_119305.
- Plasmoredoxin,oxidized + Reduced thioredoxin => Plasmoredoxin,reduced + Oxidized thioredoxin in the cytosol. Plasmoredoxin reductase(Glutathione), encoded by PVX_117605 and PVX_119305.
- Glutaredoxin (oxidized) + Plasmoredoxin,reduced => Glutaredoxin (reduced) + Plasmoredoxin,oxidized in the cytosol. Glutaredoxinreductase(plasmoredoxin), encoded by PVX_119305 and PVX_119440.
- Glutaredoxin (reduced) + Hydrogen peroxide => Glutaredoxin (oxidized) + 2 H2O in the cytosol. Hydrogenperoxidereductase(glutaredoxin), encoded by (PVX_093630 or PVX_118545 or PVX_123435) and PVX_119440.
- Glutaredoxin (oxidized) + 2 Reduced glutathione => Glutaredoxin (reduced) + Oxidized glutathione in the cytosol. Glutaredoxin reductase (EC 1.8.4.2), encoded by PVX_119440.
- Oxidized glutathione + Plasmoredoxin,reduced => 2 Reduced glutathione + Plasmoredoxin,oxidized in the cytosol. Plasmoredoxin reductase(Glutathione), encoded by PVX_119305.
- Oxidized glutathione + Reduced thioredoxin <=> 2 Reduced glutathione + Oxidized thioredoxin in the cytosol. Thioredoxin reductase(Glutathione), encoded by PVX_117605.
- Hydrogen peroxide + Plasmoredoxin,reduced => 2 H2O + Plasmoredoxin,oxidized in the cytosol. Hydrogen peroxide reductase(plasmoredoxin), encoded by (PVX_093630 or PVX_118545 or PVX_123435) and PVX_119305.
- ADP + Plasmoredoxin,reduced => DADP + H2O + Plasmoredoxin,oxidized in the cytosol. Ribonucleoside-diphosphate reductase(ADP)(plasmoredoxin), encoded by PVX_084685 and PVX_086155 and PVX_095010 and PVX_119305.
- GDP + Plasmoredoxin,reduced => DGDP + H2O + Plasmoredoxin,oxidized in the cytosol. Ribonucleoside-diphosphate reductase(GDP)(plasmoredoxin), encoded by PVX_084685 and PVX_086155 and PVX_095010 and PVX_119305.
- Plasmoredoxin,reduced + UDP => DUDP + H2O + Plasmoredoxin,oxidized in the cytosol. Ribonucleoside-diphosphate reductase(UDP)(plasmoredoxin), encoded by PVX_084685 and PVX_086155 and PVX_095010 and PVX_119305.
- Dolichol(11subunits)phosphate + GDP-D-mannose => Dolichylphosphate(11subunits)D-mannose + GDP in the cytosol. Dolichyl-phosphate(11subunits)D-mannosyltransferase, encoded by PVX_092685.
- Dolichol(11subunits)phosphate + UDP-N-acetyl-D-glucosamine => N-Acetyl-D-glucosaminyl diphosphodolichol(11) + UMP in the cytosol. GLCNACPT dolp11, encoded by PVX_095175 or PVX_088230.
- N-Acetyl-D-glucosaminyl diphosphodolichol(11) + UDP-N-acetyl-D-glucosamine => N,N-Diacetylchitobiosyl diphosphodolichol PP-Dol11(-a1)GlcNAc(4-b1)GlcNAc + H+ + UDP in the cytosol. UDP-GlcNAc:N-acetyl-D-glucosaminyl diphosphodolichol N-acetyl-D-glucosaminyltransferase, encoded by PVX_088230 or PVX_002950.
- Asn X Ser FSLASH Thr l + N,N-Diacetylchitobiosyl diphosphodolichol PP-Dol11(-a1)GlcNAc(4-b1)GlcNAc => Dolichol(11subunits)diphosphate + (alpha-D-Glucosyl)3-(alpha-D-mannosyl)8-beta-D-mannosyl-diacetylchitobiosyl-L-asparagine (protein) + H+ in the cytosol. Dolichyl-diphosphooligosaccharide:protein-L-asparagineoligopolysaccharidotransferase, encoded by PVX_099395 or PVX_091460.
- Dolichol(11subunits)diphosphate + H2O => Dolichol(11subunits)phosphate + H+ + Phosphate in the cytosol. Dolicholdiphosphatephosphatase(11subunit), no gene assigned.
- H+ + NADPH + Undecaprenyl diphosphate <=> Dolichol(11subunits)diphosphate + NADP+ in the cytosol. Undecaprenyl-diphosphate reductase, no gene assigned.
- CTP + Dolichol(12subunits) => CDP + Dolichol(12subunits)phosphate + H+ in the cytosol. Dolicholkinase(12subunits), encoded by PVX_081295.
- Dolichol(12subunits)phosphate + GDP-D-mannose => Dolichylphosphate(12subunits)D-mannose + GDP in the cytosol. Dolichyl-phosphate(12subunits)D-mannosyltransferase, encoded by PVX_092685.
- Dolichol(12subunits)phosphate + UDP-N-acetyl-D-glucosamine => N-Acetyl-D-glucosaminyl diphosphodolichol(12) + UMP in the cytosol. GLCNACPT dolp12, encoded by PVX_095175 or PVX_088230.
- N-Acetyl-D-glucosaminyl diphosphodolichol(12) + UDP-N-acetyl-D-glucosamine => N,N-Diacetylchitobiosyl diphosphodolichol PP-Dol12(-a1)GlcNAc(4-b1)GlcNAc + H+ + UDP in the cytosol. UDP-GlcNAc:N-acetyl-D-glucosaminyl diphosphodolichol N-acetyl-D-glucosaminyltransferase, encoded by PVX_088230 or PVX_002950.
- Asn X Ser FSLASH Thr l + N,N-Diacetylchitobiosyl diphosphodolichol PP-Dol12(-a1)GlcNAc(4-b1)GlcNAc => Dolichol(12subunits)diphosphate + (alpha-D-Glucosyl)3-(alpha-D-mannosyl)8-beta-D-mannosyl-diacetylchitobiosyl-L-asparagine (protein) + H+ in the cytosol. DOLASNT12, encoded by PVX_099395 or PVX_091460.
- Dolichol(12subunits)diphosphate + H2O => Dolichol(12subunits)phosphate + H+ + Phosphate in the cytosol. Dolicholdiphosphatephosphatase(12subunit), no gene assigned.
- Dodecaprenyldiphosphate + H+ + NADPH <=> Dolichol(12subunits)diphosphate + NADP+ in the cytosol. Dodecaprenyl-diphosphatereductase, no gene assigned.
- ATP + Dephospho-CoA => ADP + CoA + H+ in the chloroplast. Dephospho-CoAkinase,apicoplast, encoded by PVX_118305.
- 3-Methylbut-2-enoyl-CoA + H2O => 3-Hydroxyisovaleryl-CoA in the cytosol. 3-hydroxyacyl-CoAdehydratase, encoded by PVX_085265 or PVX_001730.
- L-Serine + 5,6,7,8-Tetrahydrofolate <=> Glycine + H2O + 5,10-Methylenetetrahydrofolate in the chloroplast. Glycinehydroxymethyltransferase,reversible,apicoplast, encoded by PVX_117660 or PVX_100730.
- P1,P4-Bis(5'-guanosyl) tetraphosphate + H2O => GMP + GTP + 2 H+ in the cytosol. Gp4Ghydrolase,assymetrically, encoded by PVX_080215.
- Glycerol 3-phosphate + Palmitoyl-CoA (n-C16:0CoA) => Lysophosphatidic acid(plasmodium,C16:0) + CoA in the cytosol. Glycerol-3-phosphateacyltransferase(C16:0), encoded by PVX_123330 or PVX_122730.
- Lysophosphatidic acid(plasmodium,C16:0) + Octadecenoyl-CoA (n-C18:1CoA) => CoA + Phosphatidic acid(plasmodium,C16:0,C18:1) in the cytosol. 1-acylglycerol-3-phosphateO-acyl transferase1(C16:0,C18:1), encoded by PVX_118280.
- H2O + Phosphatidic acid(plasmodium,C16:0,C18:1) => Diacylglycerol(plasmodium,C16:0,C18:1) + Phosphate in the cytosol. Phosphatidic acid phosphatase(C16:0,C18:1), encoded by PVX_119285 or PVX_088270.
- ATP + Diacylglycerol(plasmodium,C16:0,C18:1) => ADP + H+ + Phosphatidic acid(plasmodium,C16:0,C18:1) in the cytosol. Diacylglycerol Kinase(C16:0,C18:1), encoded by PVX_116900 or PVX_099990.
- CTP + H+ + Phosphatidic acid(plasmodium,C16:0,C18:1) => CDP diacylglycerol(plasmodium,C16:0,C18:1) + Diphosphate in the cytosol. Phosphatidate cytidyly transferase(C16:0,C18:1), encoded by PVX_085955.
- CDP diacylglycerol(plasmodium,C16:0,C18:1) + Glycerol 3-phosphate => CMP + H+ + Phosphatidyl glycerophsophate(plasmodium) in the cytosol. Phosphatidyl-CMP:glycerophosphate phosphatidyl transferase, encoded by PVX_089355.
- H2O + Phosphatidyl glycerophsophate(plasmodium) => Phosphatidyl glycerol(plasmodium) + Phosphate in the cytosol. Phosphatidyl glycerol phosphate phosphatase, no gene assigned.
- CDP diacylglycerol(plasmodium,C16:0,C18:1) + Myo-Inositol <=> CMP + H+ + Phosphatidyl inositol(plasmodium,C16:0,C18:1) in the cytosol. Phosphatidylinositol synthase(plasmodium,C16:0,C18:1), encoded by PVX_122605.
- ATP + Phosphatidyl inositol(plasmodium,C16:0,C18:1) => ADP + H+ + 1-Phosphatidyl-1D-myo-inositol4-phosphate(plasmodium,C16:0,C18:1) in the cytosol. Phosphatidyl inositol 4-kinase(C16:0,C18:1), encoded by PVX_098050 or PVX_090085 or PVX_119670.
- ATP + 1-Phosphatidyl-1D-myo-inositol4-phosphate(plasmodium,C16:0,C18:1) => ADP + H+ + Phosphatidyl inositol4,5-bisphosphate(plasmodium,C16:0,C18:1) in the cytosol. Phosphatidyl inositol 4-phosphate5-kinase(C16:0,C18:1), encoded by PVX_081270 or PVX_092095 or PVX_111165.
- H2O + Phosphatidyl inositol4,5-bisphosphate(plasmodium,C16:0,C18:1) => Diacylglycerol(plasmodium,C16:0,C18:1) + H+ + 1D myo Inositol 1 4 5 trisphosphate in the cytosol. Phosphatidyl inositol 4,5-bisphosphatephospholipase C(C16:0,C18:1), encoded by PVX_094895.
- CDPcholine + Diacylglycerol(plasmodium,C16:0,C18:1) => CMP + H+ + Phosphatidyl choline(plasmodium,C16:0,C18:1) in the cytosol. Choline phosphotransferase(C16:0,C18:1), encoded by PVX_114515.
- H2O + Phosphatidyl choline(plasmodium,C16:0,C18:1) => H+ + Lysophosphatidyl choline(plasmodium,C16:0) + Octadecenoate (n-C18:1) in the cytosol. Phospholipase A2(C16:0,C18:1), encoded by PVX_003910 or PVX_114875 or PVX_002610.
- H2O + Lysophosphatidyl choline(plasmodium,C16:0) => Sn-Glycero-3-phosphocholine + H+ + Hexadecanoate (n-C16:0) in the cytosol. Lysophospholipase(lysophosphatidyl choline,C16:0), encoded by PVX_088010 or PVX_112700 or PVX_096960 or PVX_097560 or PVX_203290 or PVX_088015 or PVX_090280.
- Chsterol c + Phosphatidyl choline(plasmodium,C16:0,C18:1) => Lysophosphatidyl choline(plasmodium,C18:1) + (chole)sterol ester in the cytosol. Phosphatidyl choline-sterolO-acyl transferase, encoded by PVX_114565.
- H2O + Lysophosphatidyl choline(plasmodium,C18:1) => Sn-Glycero-3-phosphocholine + H+ + Octadecenoate (n-C18:1) in the cytosol. Lysophospholipase(C18:1), encoded by PVX_088010 or PVX_112700 or PVX_096960 or PVX_097560 or PVX_203290 or PVX_088015 or PVX_090280.
- H2O + Phosphatidyl choline(plasmodium,C16:0,C18:1) => Choline phosphate + Diacylglycerol(plasmodium,C16:0,C18:1) + H+ in the cytosol. Phosphatidyl cholinephospho lipaseC(C16:0,C18:1), encoded by PVX_094895.
- CDPethanolamine + Diacylglycerol(plasmodium,C16:0,C18:1) => CMP + H+ + Phosphatidyl ethanolamine(plasmodium,C16:0,C18:1) in the cytosol. Ethanolamine phosphotransferase(C16:0,C18:1), encoded by PVX_114515.
- H2O + Phosphatidyl ethanolamine(plasmodium,C16:0,C18:1) => H+ + Lysophosphatidyl ethanolamine(plasmodium,C16:0) + Octadecenoate (n-C18:1) in the cytosol. Phospholipase A2(C16:0,C18:1), encoded by PVX_003910 or PVX_114875 or PVX_002610.
- H2O + Lysophosphatidyl ethanolamine(plasmodium,C16:0) => Sn-Glycero-3-phosphoethanolamine + H+ + Hexadecanoate (n-C16:0) in the cytosol. Lysophospholipase(lysophosphatidyl ethanolamine,C16:0), encoded by PVX_088010 or PVX_112700 or PVX_096960 or PVX_097560 or PVX_203290 or PVX_088015 or PVX_090280.
- H2O + Phosphatidyl ethanolamine(plasmodium,C16:0,C18:1) => Diacylglycerol(plasmodium,C16:0,C18:1) + Ethanolamine phosphate + H+ in the cytosol. Phosphatidyl ethanolamine phospholipaseC(C16:0,C18:1), encoded by PVX_094895.
- Diacylglycerol(plasmodium,C16:0,C18:1) + H2O => H+ + 1-monoacylglycerol (16:0) + Octadecenoate (n-C18:1) in the cytosol. 1,2-diacyl-sn-glycerolacyl hydrolase(C16:0,C18:1), encoded by PVX_099615 or PVX_085180 or PVX_091945.
- ATP + 1-Phosphatidyl-1D-myo-inositol4-phosphate(plasmodium,C16:0,C18:1) => ADP + H+ + Phosphatidylinositol 3,4-bisphosphate(plasmodium,C16:0,C18:1) in the cytosol. Phosphatidyl inositol3-phosphate4-kinase(C16:0,C18:1), encoded by PVX_080480 or PVX_119670.
- ATP + Phosphatidylinositol 3,4-bisphosphate(plasmodium,C16:0,C18:1) => ADP + H+ + Phosphatidylinositol 3,4,5-trisphosphate(plasmodium,C16:0,C18:1) in the cytosol. Phosphatidyl inositol3,4,5triphosphate(C16:0,C18:1), encoded by PVX_080480 or PVX_119670.
- ATP + Phosphatidyl inositol(plasmodium,C16:0,C18:1) => ADP + H+ + 1-Phosphatidyl-1D-myo-inositol3-phosphate(plasmodium,C16:0,C18:1) in the cytosol. Phosphatidyl inositol3-kinase(C16:0,C18:1), encoded by PVX_080480 or PVX_119670.
- ATP + 1-Phosphatidyl-1D-myo-inositol3-phosphate(plasmodium,C16:0,C18:1) => ADP + H+ + Phosphatidylinositol 3,4-bisphosphate(plasmodium,C16:0,C18:1) in the cytosol. Phosphatidyl inositol3-phosphate5-kinase(C16:0,C18:1)EC.2.7.1.68, encoded by PVX_081270 or PVX_092095 or PVX_111165.
- Lysophosphatidic acid(plasmodium,C16:0) + Linoleic coenzyme A => CoA + Phosphatidic acid(plasmodium,C16:0,C18:2) in the cytosol. 1-acylglycerol-3-phosphateO-acyl transferase1(C16:0,C18:2), encoded by PVX_118280.
- H2O + Phosphatidic acid(plasmodium,C16:0,C18:2) => Diacylglycerol(plasmodium,C16:0,C18:2) + Phosphate in the cytosol. Phosphatidic acid phosphatase(C16:0,C18:2), encoded by PVX_119285 or PVX_088270.
- ATP + Diacylglycerol(plasmodium,C16:0,C18:2) => ADP + H+ + Phosphatidic acid(plasmodium,C16:0,C18:2) in the cytosol. Diacylglycerol Kinase(C16:0,C18:2), encoded by PVX_116900 or PVX_099990.
- CDPcholine + Diacylglycerol(plasmodium,C16:0,C18:2) => CMP + H+ + Phosphatidyl choline(plasmodium,C16:0,C18:2) in the cytosol. Choline phosphotransferase(C16:0,C18:2), encoded by PVX_114515.
- H2O + Phosphatidyl choline(plasmodium,C16:0,C18:2) => H+ + Linoleic acid (all cis C18:2) n-6 + Lysophosphatidyl choline(plasmodium,C16:0) in the cytosol. Phospholipase A2(C16:0,C18:2), encoded by PVX_003910 or PVX_114875 or PVX_002610.
- Chsterol c + Phosphatidyl choline(plasmodium,C16:0,C18:2) => Lysophosphatidyl choline(plasmodium,C18:2) + (chole)sterol ester in the cytosol. Phosphatidyl choline-sterolO-acyl transferase, encoded by PVX_114565.
- H2O + Lysophosphatidyl choline(plasmodium,C18:2) => Sn-Glycero-3-phosphocholine + H+ + Linoleic acid (all cis C18:2) n-6 in the cytosol. Lysophospholipase(C18:w), encoded by PVX_088010 or PVX_112700 or PVX_096960 or PVX_097560 or PVX_203290 or PVX_088015 or PVX_090280.
- H2O + Phosphatidyl choline(plasmodium,C16:0,C18:2) => Choline phosphate + Diacylglycerol(plasmodium,C16:0,C18:2) + H+ in the cytosol. Phosphatidyl cholinephospho lipaseC(C16:0,C18:2), encoded by PVX_094895.
- CDPethanolamine + Diacylglycerol(plasmodium,C16:0,C18:2) => CMP + H+ + Phosphatidyl ethanolamine(plasmodium,C16:0,C18:2) in the cytosol. Ethanolamine phosphotransferase(C16:0,C18:2), encoded by PVX_114515.
- H2O + Phosphatidyl ethanolamine(plasmodium,C16:0,C18:2) => H+ + Linoleic acid (all cis C18:2) n-6 + Lysophosphatidyl ethanolamine(plasmodium,C16:0) in the cytosol. Phospholipase A2(C16:0,C18:2), encoded by PVX_003910 or PVX_114875 or PVX_002610.
- H2O + Phosphatidyl ethanolamine(plasmodium,C16:0,C18:2) => Diacylglycerol(plasmodium,C16:0,C18:2) + Ethanolamine phosphate + H+ in the cytosol. Phosphatidyl ethanolamine phospholipaseC(C16:0,C18:2), encoded by PVX_094895.
- Lysophosphatidic acid(plasmodium,C16:0) + C20:4-CoA => CoA + Phosphatidic acid(plasmodium,C16:0,C20:4) in the cytosol. 1-acylglycerol-3-phosphateO-acyltransferase 1(C16:0,C20:4), encoded by PVX_118280.
- H2O + Phosphatidic acid(plasmodium,C16:0,C20:4) => Diacylglycerol(plasmodium,C16:0,C20:4) + Phosphate in the cytosol. Phosphatidic acid phosphatase(C16:0,C20:4), encoded by PVX_119285 or PVX_088270.
- ATP + Diacylglycerol(plasmodium,C16:0,C20:4) => ADP + H+ + Phosphatidic acid(plasmodium,C16:0,C20:4) in the cytosol. Diacylglycerol Kinase(C16:0,C20:4), encoded by PVX_116900 or PVX_099990.
- CDPcholine + Diacylglycerol(plasmodium,C16:0,C20:4) => CMP + H+ + Phosphatidyl choline(plasmodium,C16:0,C20:4) in the cytosol. Choline phospho transferase(C16:0,C20:4), encoded by PVX_114515.
- Chsterol c + Phosphatidyl choline(plasmodium,C16:0,C20:4) => Lysophosphatidyl choline(plasmodium,C20:4) + (chole)sterol ester in the cytosol. Phosphatidyl choline-sterolO-acyl transferase, encoded by PVX_114565.
- H2O + Lysophosphatidyl choline(plasmodium,C20:4) => Arachidonic acid + Sn-Glycero-3-phosphocholine + H+ in the cytosol. Lysophospholipase(C20:4), encoded by PVX_088010 or PVX_112700 or PVX_096960 or PVX_097560 or PVX_203290 or PVX_088015 or PVX_090280.
- H2O + Phosphatidyl choline(plasmodium,C16:0,C20:4) => Arachidonic acid + H+ + Lysophosphatidyl choline(plasmodium,C16:0) in the cytosol. Phospholipase A2(C16:0,C20:4), encoded by PVX_003910 or PVX_114875 or PVX_002610.
- H2O + Phosphatidyl choline(plasmodium,C16:0,C20:4) => H+ + Hexadecanoate (n-C16:0) + Lysophosphatidyl choline(plasmodium,C20:4) in the cytosol. Phospholipase A2(C16:0,C20:4), encoded by PVX_003910 or PVX_114875 or PVX_002610.
- Lysophosphatidic acid(plasmodium,C16:0) + Palmitoyl-CoA (n-C16:0CoA) => CoA + Phosphatidic acid(plasmodium,C16:0,C16:0) in the cytosol. 1-acylglycerol-3-phosphateO-acyl transferase1(C16:0,C16:0), encoded by PVX_118280.
- H2O + Phosphatidic acid(plasmodium,C16:0,C16:0) => Diacylglycerol(plasmodium,C16:0,C16:0) + Phosphate in the cytosol. Phosphatidic acid phosphatase(C16:0,C16:0), encoded by PVX_119285 or PVX_088270.
- ATP + Diacylglycerol(plasmodium,C16:0,C16:0) => ADP + H+ + Phosphatidic acid(plasmodium,C16:0,C16:0) in the cytosol. Diacylglycerol Kinase(C16:0,C16:0), encoded by PVX_116900 or PVX_099990.
- CTP + H+ + Phosphatidic acid(plasmodium,C16:0,C16:0) => CDP diacylglycerol(plasmodium,C16:0,C16:0) + Diphosphate in the cytosol. Phosphatidate cytidyly transferase(C16:0,C16:0), encoded by PVX_085955.
- CDP diacylglycerol(plasmodium,C16:0,C16:0) + Myo-Inositol <=> CMP + H+ + Phosphatidyl inositol(plasmodium,C16:0,C16:0) in the cytosol. Phosphatidylinositol synthase(plasmodium,C16:0,C16:0), encoded by PVX_122605.
- CDPcholine + Diacylglycerol(plasmodium,C16:0,C16:0) => CMP + H+ + Phosphatidyl choline(plasmodium,C16:0,C16:0) in the cytosol. Choline phosphotransferase(C16:0,C16:0), encoded by PVX_114515.
- H2O + Phosphatidyl choline(plasmodium,C16:0,C16:0) => H+ + Hexadecanoate (n-C16:0) + Lysophosphatidyl choline(plasmodium,C16:0) in the cytosol. Phospholipase A2(C16:0,C16:0), encoded by PVX_003910 or PVX_114875 or PVX_002610.
- H2O + Phosphatidyl choline(plasmodium,C16:0,C16:0) => Choline phosphate + Diacylglycerol(plasmodium,C16:0,C16:0) + H+ in the cytosol. Phosphatidyl cholinephospho lipaseC(C16:0,C16:0), encoded by PVX_094895.
- CDPethanolamine + Diacylglycerol(plasmodium,C16:0,C16:0) => CMP + H+ + Phosphatidyl ethanolamine(plasmodium,C16:0,C16:0) in the cytosol. Ethanolamine phosphotransferase(C16:0,C16:0), encoded by PVX_114515.
- H2O + Phosphatidyl ethanolamine(plasmodium,C16:0,C16:0) => H+ + Hexadecanoate (n-C16:0) + Lysophosphatidyl ethanolamine(plasmodium,C16:0) in the cytosol. Phospholipase A2(C16:0,C16:0), encoded by PVX_003910 or PVX_114875 or PVX_002610.
- H2O + Phosphatidyl ethanolamine(plasmodium,C16:0,C16:0) => Diacylglycerol(plasmodium,C16:0,C16:0) + Ethanolamine phosphate + H+ in the cytosol. Phosphatidyl ethanolamine phospholipaseC(C16:0,C16:0), encoded by PVX_094895.
- Lysophosphatidic acid(plasmodium,C16:0) + Stearoyl-CoA (n-C18:0CoA) => CoA + Phosphatidic acid(plasmodium,C16:0,C18:0) in the cytosol. 1-acylglycerol-3-phosphateO-acyl transferase1(C16:0,C18:0), encoded by PVX_118280.
- H2O + Phosphatidic acid(plasmodium,C16:0,C18:0) => Diacylglycerol(plasmodium,C16:0,C18:0) + Phosphate in the cytosol. Phosphatidic acid phosphatase(C16:0,C18:0), encoded by PVX_119285 or PVX_088270.
- CDPcholine + Diacylglycerol(plasmodium,C16:0,C18:0) => CMP + H+ + Phosphatidyl choline(plasmodium,C16:0,C18:0) in the cytosol. Choline phospho transferase(C16:0,C18:0), encoded by PVX_114515.
- ATP + Diacylglycerol(plasmodium,C16:0,C18:0) => ADP + H+ + Phosphatidic acid(plasmodium,C16:0,C18:0) in the cytosol. Diacylglycerol Kinase(C16:0,C18:0), encoded by PVX_116900 or PVX_099990.
- CTP + H+ + Phosphatidic acid(plasmodium,C16:0,C18:0) => CDP diacylglycerol(plasmodium,C16:0,C18:0) + Diphosphate in the cytosol. Phosphatidate cytidyly transferase(C16:0,C18:0), encoded by PVX_085955.
- CDP diacylglycerol(plasmodium,C16:0,C18:0) + Myo-Inositol <=> CMP + H+ + Phosphatidyl inositol(plasmodium,C16:0,C18:0) in the cytosol. Phosphatidylinositol synthase(plasmodium,C16:0,C18:0), encoded by PVX_122605.
- Diacylglycerol(plasmodium,C16:0,C18:0) + Stearoyl-CoA (n-C18:0CoA) => CoA + 1-hexadecanoyl-2,3-dioctadecanoyl-sn-glycerol in the cytosol. Diacylglycerolacyltransferase, encoded by PVX_095120.
- H2O + 1-hexadecanoyl-2,3-dioctadecanoyl-sn-glycerol => Diacylglycerol(plasmodium,C16:0,C18:0) + H+ + Octadecanoate (n-C18:0) in the cytosol. Triacylglycerol acyl hydrolase(16:0/18:0/18:0), encoded by PVX_099615 or PVX_085180 or PVX_091945.
- Glycerol 3-phosphate + Stearoyl-CoA (n-C18:0CoA) => Lysophosphatidic acid(plasmodium,C18:0) + CoA in the cytosol. Glycerol-3-phosphateacyltransferase(C18:0), encoded by PVX_123330 or PVX_122730.
- Lysophosphatidic acid(plasmodium,C18:0) + C20:4-CoA => CoA + Phosphatidic acid(plasmodium,C18:0,C20:4) in the cytosol. 1-acylglycerol-3-phosphate O-acyltransferase 1(C18:0,C20:4), encoded by PVX_118280.
- CTP + H+ + Phosphatidic acid(plasmodium,C18:0,C20:4) => CDP diacylglycerol(plasmodium,C18:0,C20:4) + Diphosphate in the cytosol. Phosphatidatecytidylyl transferase(C18:0,C20:4), encoded by PVX_085955.
- CDP diacylglycerol(plasmodium,C18:0,C20:4) + L-Serine => CMP + H+ + Phosphatidyl serine(plasmodium,C18:0,C20:4) in the cytosol. Phosphatidyl serine syntase(C18:0,C20:4), encoded by PVX_115300.
- Lysophosphatidic acid(plasmodium,C18:0) + Stearoyl-CoA (n-C18:0CoA) => CoA + Phosphatidic acid(plasmodium,C18:0,C18:0) in the cytosol. 1-acylglycerol-3-phosphateO-acyl transferase1(C18:0,C18:0), encoded by PVX_118280.
- H2O + Phosphatidic acid(plasmodium,C18:0,C18:0) => Diacylglycerol(plasmodium,C18:0,C18:0) + Phosphate in the cytosol. Phosphatidic acid phosphatase(C18:0,C18:0), encoded by PVX_119285 or PVX_088270.
- Diacylglycerol(plasmodium,C18:0,C18:0) + Octadecenoyl-CoA (n-C18:1CoA) => CoA + 1,2-dioctadecanoyl-3-(9Z-octadecenoyl)-sn-glycerol in the cytosol. Diacylglycerol acyl transferase, encoded by PVX_095120.
- H2O + 1,2-dioctadecanoyl-3-(9Z-octadecenoyl)-sn-glycerol => Diacylglycerol(plasmodium,C18:0,C18:0) + H+ + Octadecenoate (n-C18:1) in the cytosol. Triacylglycerol acyl hydrolase(18:1/18:2/18:2), encoded by PVX_099615 or PVX_085180 or PVX_091945.
- ATP + Diacylglycerol(plasmodium,C18:0,C18:0) => ADP + H+ + Phosphatidic acid(plasmodium,C18:0,C18:0) in the cytosol. Diacylglycerol Kinase(C18:0,C18:0), encoded by PVX_116900 or PVX_099990.
- CTP + H+ + Phosphatidic acid(plasmodium,C18:0,C18:0) => CDP diacylglycerol(plasmodium,C18:0,C18:0) + Diphosphate in the cytosol. Phosphatidate cytidyly transferase(C18:0,C18:0), encoded by PVX_085955.
- CDP diacylglycerol(plasmodium,C18:0,C18:0) + Myo-Inositol <=> CMP + H+ + Phosphatidyl inositol(plasmodium,C18:0,C18:0) in the cytosol. Phosphatidylinositol synthase(plasmodium,C18:0,C18:0), encoded by PVX_122605.
- Lysophosphatidic acid(plasmodium,C18:0) + Octadecenoyl-CoA (n-C18:1CoA) => CoA + Phosphatidic acid(plasmodium,C18:0,C18:1) in the cytosol. 1-acylglycerol-3-phosphateO-acyl transferase1(C18:0,C18:1), encoded by PVX_118280.
- H2O + Phosphatidic acid(plasmodium,C18:0,C18:1) => Diacylglycerol(plasmodium,C18:0,C18:1) + Phosphate in the cytosol. Phosphatidic acid phosphatase(C18:0,C18:1), encoded by PVX_119285 or PVX_088270.
- Diacylglycerol(plasmodium,C18:0,C18:1) + Palmitoyl-CoA (n-C16:0CoA) => CoA + Triacylglycerol(18:0/18:1(9Z)/16:0) or 1-palmitoyl-2-stearoyl-3-oleoyl-glycerol in the cytosol. Diacylglycerol acyl transferase, encoded by PVX_095120.
- H2O + Triacylglycerol(18:0/18:1(9Z)/16:0) or 1-palmitoyl-2-stearoyl-3-oleoyl-glycerol => Diacylglycerol(plasmodium,C18:0,C18:1) + H+ + Hexadecanoate (n-C16:0) in the cytosol. Triacylglycerol acyl hydrolase(18:0/18:1(9Z)/16:0), encoded by PVX_099615 or PVX_085180 or PVX_091945.
- ATP + Diacylglycerol(plasmodium,C18:0,C18:1) => ADP + H+ + Phosphatidic acid(plasmodium,C18:0,C18:1) in the cytosol. Diacylglycerol Kinase(C18:0,C18:1), encoded by PVX_116900 or PVX_099990.
- CTP + H+ + Phosphatidic acid(plasmodium,C18:0,C18:1) => CDP diacylglycerol(plasmodium,C18:0,C18:1) + Diphosphate in the cytosol. Phosphatidate cytidyly transferase(C18:0,C18:1), encoded by PVX_085955.
- CDP diacylglycerol(plasmodium,C18:0,C18:1) + L-Serine => CMP + H+ + Phosphatidyl serine(plasmodium,C18:0,C18:1) in the cytosol. Phosphatidyl serine syntase(C18:0,C18:1), encoded by PVX_115300.
- CDP diacylglycerol(plasmodium,C18:0,C18:1) + Myo-Inositol <=> CMP + H+ + Phosphatidyl inositol(plasmodium,C18:0,C18:1) in the cytosol. Phosphatidylinositol synthase(plasmodium,C18:0,C18:1), encoded by PVX_122605.
- Phosphatidyl inositol(plasmodium,C18:0,C18:1) + UDP-N-acetyl-D-glucosamine => N-Acetyl-D-glucosaminyl phosphatidyl inositol(plasmodium,C18:0,C18:1) + H+ + UDP in the cytosol. Phosphatidyl inositol N-acetylglucosaminyl transferase(plasmodium,C18:0,C18:1), encoded by PVX_114070 or PVX_111105 or PVX_086955 or PVX_092675.
- N-Acetyl-D-glucosaminyl phosphatidyl inositol(plasmodium,C18:0,C18:1) + H2O => Acetate + D-glucosaminyl phosphatidyl inositol(plasmodium,C18:0,C18:1) in the cytosol. N-acetylglucosaminyl phosphatidylinositol deacetylase(plasmodium,C18:0,C18:1), encoded by PVX_098990 or PVX_114344.
- D-glucosaminyl phosphatidyl inositol(plasmodium,C18:0,C18:1) + Palmitoyl-CoA (n-C16:0CoA) => CoA + Glucosaminyl-acylphosphatidyl inositol(plasmodium,C18:0,C18:1,inositol-C16:0) in the cytosol. Glucosaminylphosphatidylinositolacetyltransferase(plasmodium,C18:0,C18:1,C16:0), encoded by PVX_113900.
- ATP + Phosphatidyl inositol(plasmodium,C18:0,C18:1) => ADP + H+ + 1-Phosphatidyl-1D-myo-inositol4-phosphate(plasmodium,C18:0,C18:1) in the cytosol. Phosphatidyl inositol 4-kinase(C18:0,C18:1), encoded by PVX_090085 or PVX_098050 or PVX_119670.
- ATP + 1-Phosphatidyl-1D-myo-inositol4-phosphate(plasmodium,C18:0,C18:1) => ADP + H+ + Phosphatidyl inositol4,5-bisphosphate(plasmodium,C18:0,C18:1) in the cytosol. Phosphatidyl inositol 4-phosphate5-kinase(C18:0,C18:1), encoded by PVX_081270 or PVX_092095 or PVX_111165.
- H2O + Phosphatidyl inositol4,5-bisphosphate(plasmodium,C18:0,C18:1) => Diacylglycerol(plasmodium,C18:0,C18:1) + H+ + 1D myo Inositol 1 4 5 trisphosphate in the cytosol. Phosphatidyl inositol 4,5-bisphosphatephospholipase C(C18:0,C18:1), encoded by PVX_094895.
- Diacylglycerol(plasmodium,C18:0,C18:1) + H2O => H+ + 1-monoacylglycerol (18:0) + Octadecenoate (n-C18:1) in the cytosol. 1,2-diacyl-sn-glycerolacyl hydrolase(C18:0,C18:1), encoded by PVX_099615 or PVX_085180 or PVX_091945.
- ATP + 1-Phosphatidyl-1D-myo-inositol4-phosphate(plasmodium,C18:0,C18:1) => ADP + H+ + Phosphatidylinositol 3,4-bisphosphate(plasmodium,C18:0,C18:1) in the cytosol. Phosphatidyl inositol3-phosphate4-kinase(C18:0,C18:1), encoded by PVX_080480 or PVX_119670.
- ATP + Phosphatidylinositol 3,4-bisphosphate(plasmodium,C18:0,C18:1) => ADP + H+ + Phosphatidylinositol 3,4,5-trisphosphate(plasmodium,C18:0,C18:1) in the cytosol. Phosphatidyl inositol3,4,5triphosphate(C18:0,C18:1), encoded by PVX_080480 or PVX_119670.
- ATP + Phosphatidyl inositol(plasmodium,C18:0,C18:1) => ADP + H+ + 1-Phosphatidyl-1D-myo-inositol3-phosphate(plasmodium,C18:0,C18:1) in the cytosol. Phosphatidyl inositol3-kinase(C18:0,C18:1), encoded by PVX_080480 or PVX_119670.
- ATP + 1-Phosphatidyl-1D-myo-inositol3-phosphate(plasmodium,C18:0,C18:1) => ADP + H+ + Phosphatidylinositol 3,4-bisphosphate(plasmodium,C18:0,C18:1) in the cytosol. Phosphatidyl inositol3-phosphate5-kinase(C18:0,C18:1), encoded by PVX_081270 or PVX_092095 or PVX_111165.
- Glycerol 3-phosphate + Octadecenoyl-CoA (n-C18:1CoA) => Lysophosphatidic acid(plasmodium,C18:1) + CoA in the cytosol. Glycerol-3-phosphateacyltransferase(C18:1), encoded by PVX_123330 or PVX_122730.
- Lysophosphatidic acid(plasmodium,C18:1) + Octadecenoyl-CoA (n-C18:1CoA) => CoA + Phosphatidic acid(plasmodium,C18:1,C18:1) in the cytosol. 1-acylglycerol-3-phosphateO-acyl transferase1(C18:1,C18:1), encoded by PVX_118280.
- H2O + Phosphatidic acid(plasmodium,C18:1,C18:1) => Diacylglycerol(plasmodium,C18:1,C18:1) + Phosphate in the cytosol. Phosphatidic acid phosphatase(C18:1,C18:1), encoded by PVX_119285 or PVX_088270.
- ATP + Diacylglycerol(plasmodium,C18:1,C18:1) => ADP + H+ + Phosphatidic acid(plasmodium,C18:1,C18:1) in the cytosol. Diacylglycerol Kinase(C18:1,C18:1), encoded by PVX_116900 or PVX_099990.
- CTP + H+ + Phosphatidic acid(plasmodium,C18:1,C18:1) => CDP diacylglycerol(plasmodium,C18:1,C18:1) + Diphosphate in the cytosol. Phosphatidate cytidyly transferase(C18:1,C18:1), encoded by PVX_085955.
- CDP diacylglycerol(plasmodium,C18:1,C18:1) + Myo-Inositol <=> CMP + H+ + Phosphatidyl inositol(plasmodium,C18:1,C18:1) in the cytosol. Phosphatidylinositol synthase(plasmodium,C18:1,C18:1), encoded by PVX_122605.
- CDP diacylglycerol(plasmodium,C18:1,C18:1) + L-Serine => CMP + H+ + Phosphatidyl serine(plasmodium,C18:1,C18:1) in the cytosol. Phosphatidyl serine syntase(C18:1,C18:1), encoded by PVX_115300.
- H+ + Phosphatidyl serine(plasmodium,C18:1,C18:1) => CO2 + Phosphatidyl ethanolamine(plasmodium,C18:1,C18:1) in the cytosol. Phosphatidyl serine decarboxylase(C18:1,C18:1), encoded by PVX_099840.
- H2O + Phosphatidyl ethanolamine(plasmodium,C18:1,C18:1) => H+ + Lysophosphatidyl ethanolamine(plasmodium,C18:1) + Octadecenoate (n-C18:1) in the cytosol. Phospholipase A2(C18:1,C18:1), encoded by PVX_003910 or PVX_114875 or PVX_002610.
- H2O + Lysophosphatidyl ethanolamine(plasmodium,C18:1) => Sn-Glycero-3-phosphoethanolamine + H+ + Octadecenoate (n-C18:1) in the cytosol. Lysophospholipase(lysophosphatidyl ethanolamine,C18:1), encoded by PVX_088010 or PVX_112700 or PVX_096960 or PVX_097560 or PVX_203290 or PVX_088015 or PVX_090280.
- H2O + Phosphatidyl ethanolamine(plasmodium,C18:1,C18:1) => Diacylglycerol(plasmodium,C18:1,C18:1) + Ethanolamine phosphate + H+ in the cytosol. Phosphatidyl ethanolamine phospholipaseC(C18:1,C18:1), encoded by PVX_094895.
- CDPcholine + Diacylglycerol(plasmodium,C18:1,C18:1) => CMP + H+ + Phosphatidyl choline(plasmodium,C18:1,C18:1) in the cytosol. Choline phosphotransferase(C18:1,C18:1), encoded by PVX_114515.
- H2O + Phosphatidyl choline(plasmodium,C18:1,C18:1) => H+ + Lysophosphatidyl choline(plasmodium,C18:1) + Octadecenoate (n-C18:1) in the cytosol. Phospholipase A2(C18:1,C18:1), encoded by PVX_003910 or PVX_114875 or PVX_002610.
- H2O + Phosphatidyl choline(plasmodium,C18:1,C18:1) => Choline phosphate + Diacylglycerol(plasmodium,C18:1,C18:1) + H+ in the cytosol. Phosphatidyl cholinephospho lipaseC(C18:1,C18:1), encoded by PVX_094895.
- CDPethanolamine + Diacylglycerol(plasmodium,C18:1,C18:1) => CMP + H+ + Phosphatidyl ethanolamine(plasmodium,C18:1,C18:1) in the cytosol. Ethanolamine phosphotransferase(C18:1,C18:1), encoded by PVX_114515.
- Lysophosphatidic acid(plasmodium,C18:1) + Linoleic coenzyme A => CoA + Phosphatidic acid(plasmodium,C18:1,C18:2) in the cytosol. 1-acylglycerol-3-phosphateO-acyl transferase1(C18:1,C18:2), encoded by PVX_118280.
- H2O + Phosphatidic acid(plasmodium,C18:1,C18:2) => Diacylglycerol(plasmodium,C18:1,C18:2) + Phosphate in the cytosol. Phosphatidic acid phosphatase(C18:1,C18:2), encoded by PVX_119285 or PVX_088270.
- ATP + Diacylglycerol(plasmodium,C18:1,C18:2) => ADP + H+ + Phosphatidic acid(plasmodium,C18:1,C18:2) in the cytosol. Diacylglycerol Kinase(C18:1,C18:2), encoded by PVX_116900 or PVX_099990.
- CDPcholine + Diacylglycerol(plasmodium,C18:1,C18:2) => CMP + H+ + Phosphatidyl choline(plasmodium,C18:1,C18:2) in the cytosol. Choline phosphotransferase(C18:1,C18:2), encoded by PVX_114515.
- H2O + Phosphatidyl choline(plasmodium,C18:1,C18:2) => H+ + Linoleic acid (all cis C18:2) n-6 + Lysophosphatidyl choline(plasmodium,C18:1) in the cytosol. Phospholipase A2(C18:1,C18:2), encoded by PVX_003910 or PVX_114875 or PVX_002610.
- H2O + Phosphatidyl choline(plasmodium,C18:1,C18:2) => Choline phosphate + Diacylglycerol(plasmodium,C18:1,C18:2) + H+ in the cytosol. Phosphatidyl cholinephospho lipaseC(C18:1,C18:2), encoded by PVX_094895.
- CDPethanolamine + Diacylglycerol(plasmodium,C18:1,C18:2) => CMP + H+ + Phosphatidyl ethanolamine(plasmodium,C18:1,C18:2) in the cytosol. Ethanolamine phosphotransferase(C18:1,C18:2), encoded by PVX_114515.
- H2O + Phosphatidyl ethanolamine(plasmodium,C18:1,C18:2) => H+ + Linoleic acid (all cis C18:2) n-6 + Lysophosphatidyl ethanolamine(plasmodium,C18:1) in the cytosol. Phospholipase A2(C18:1,C18:2), encoded by PVX_003910 or PVX_114875 or PVX_002610.
- H2O + Phosphatidyl ethanolamine(plasmodium,C18:1,C18:2) => Diacylglycerol(plasmodium,C18:1,C18:2) + Ethanolamine phosphate + H+ in the cytosol. Phosphatidyl ethanolamine phospholipaseC(C18:1,C18:2), encoded by PVX_094895.
- Diacylglycerol(plasmodium,C18:1,C18:2) + Linoleic coenzyme A => CoA + 1-(9Z-octadecenoyl)-2,3-di-(9Z,12Z-octadecadienoyl)-sn-glycerol in the cytosol. Diacylglycerolacyltransferase, encoded by PVX_095120.